Modules for chemical production from pyruvate and acetyl CoA
Modules for in vitro metabolic engineering: Pathway assembly for bio-based production of value-added chemicals. Hironori Taniguchi, et al. Synth Syst Biotechnol. 2017 Jun;2(2):65-74. PMC5636945, F3

Modules for chemical production from pyruvate and acetyl CoA. Overview of in vitro metabolic engineering modules. Red and blue boxes indicate the possible inputs and outputs, respectively. Pale blue boxes indicate pyruvate and acetyl CoA. Colored arrows indicate reactions of the oxidative pentose phosphate pathway (blue), Chimeric Embden Meyerhof Pathway (Yellow), Minimized Reaction Cascades (green) and bifid shunt (red). Yellow circle indicates the carbon rearrangement in the non-oxidative pentose phosphate pathway. Glu, glucose; G6P, glucose 6-phosphate; F6P, fructose 6-phosphate; Fru, fructose; GAP, glyceraldehyde 3-phosphate; Ru5P, ribulose-5-phosphate; MeOH, methanol; Xu5P, xylulose 5-phosphate; Xyl, xylose; Pyr, pyruvate; AAD, acetaldehyde; EtOH, ethanol; Ac-P, acetyl phosphate; Ac-CoA, acetyl CoA; PHB, polyhydroxybutyrate; IPP, isopentenyl pyrophosphate.
